TNFSF13B (Homo sapiens): relations recorded in Comparative Toxicogenomics Database
Pathway Commons computed the links between genes from records about chemicals. Many just mean that two genes share a chemical or a treatment in the cited papers.

TNFSF13B has its expression controlled by AHR [PMID 17900530]; CYP1A1 [PMID 17900530]; IFNA1 [PMID 20370541]; IFNA13 [PMID 20370541]; NFKB1 [PMID 18418899]; PPARA [PMID 19710929]; RELB [PMID 18418899]; TGFB1 [PMID 21768398].
TNFSF13B has its state changed by AKR1C3 [PMID 21910479, 33491125]; AKR7A2 [PMID 21910479, 33491125]; ALB [PMID 11961005, 33491125]; ALOX5 [PMID 10698703, 33491125]; AOC3 [PMID 16081681, 33491125]; APP [PMID 12192006, 24276282, 33491125]; ATP7A [PMID 29058724, 33491125]; CAT [PMID 7491977, 9825118, 11297530, 11641398, 18930813, 19231354 and 7 more]; CSF2 [PMID 33491125, 37871686]; CYP1A1 [PMID 25061110, 33491125]; CYP1A2 [PMID 25061110, 33491125]; CYP2C9 [PMID 25061110, 33491125]; CYP2D6 [PMID 25061110, 33491125]; CYP2E1 [PMID 25061110, 33491125]; CYP3A4 [PMID 25061110, 33491125]; CYP4A11 [PMID 25061110, 33491125]; DCXR [PMID 28595002, 33491125]; GPX1 [PMID 8824885, 33491125]; HTN3 [PMID 18975018, 33491125]; IAPP [PMID 23793354, 33491125]; IFNG [PMID 24518246, 33491125]; IGF1 [PMID 22843358, 33491125]; IL13 [PMID 24518246, 33491125]; IL1B [PMID 10802230, 33491125]; INS [PMID 22031853, 33491125].
TNFSF13B has its state changed by NQO1 [PMID 9343371, 15044633, 33491125]; POR [PMID 20561902, 21215309, 25061110, 27558805, 29058724, 33491125]; PRDX1 [PMID 33491125]; PRKCD [PMID 25523949, 33491125]; PRNP [PMID 17112476, 33491125]; SIRT6 [PMID 33491125, 36356655]; SLC45A4 [PMID 29058724, 33491125]; SNCA [PMID 33491125]; SOD1 [PMID 8824885, 33491125]; SOD2 [PMID 10464329, 11297530, 12538496, 16162655, 16910777, 18930813 and 5 more]; TNF [PMID 7534305, 9374527, 10802230, 12723939, 19608869, 20978231 and 1 more]; VEGFA [PMID 31162603, 33491125].
TNFSF13B is affected by (-)-demecolcine [PMID 23649840]; 2,2',4,4'-Tetrabromodiphenyl ether [PMID 19095052]; 2,3,7,8-tetrachlorodibenzodioxine [PMID 17900530]; 3,4-dichloroaniline [PMID 24172598]; 4-hydroxyphenyl retinamide [PMID 16570282]; Arsenic [PMID 25304211]; Arsenic Trioxide [PMID 17530438]; N(alpha)-methyl-L-tryptophan [PMID 31054353]; S-(1,2-dichlorovinyl)-L-cysteine [PMID 35811015]; all-trans-retinoic acid [PMID 33167477]; antimycin A [PMID 33512557]; aristolochic acid A [PMID 33212167]; arsenite(3-) [PMID 18418899]; benzo[a]pyrene [PMID 27901495]; benzo[a]pyrene diol epoxide I [PMID 20382639]; bis(2-chloroethyl) sulfide [PMID 33491125]; bisphenol A [PMID 25181051, 31601247, 31715268]; bisphenol F [PMID 31601247]; diuron [PMID 24172598]; doxorubicin [PMID 29803840]; formaldehyde [PMID 23649840]; hydrogen peroxide [PMID 33491125]; lipopolysaccharide [PMID 31059760, 35811015]; methyl methanesulfonate [PMID 23649840]; methylmercury chloride [PMID 28001369].
TNFSF13B is affected by nickel atom [PMID 23195993, 24768652, 25583101]; paclitaxel [PMID 18058816]; paracetamol [PMID 31059760]; picoxystrobin [PMID 33512557]; pirinixic acid [PMID 19710929]; progesterone [PMID 21768398]; succimer [PMID 26378955]; tebufenpyrad [PMID 33512557]; thimerosal [PMID 27188386]; trichostatin A [PMID 24935251]; valproic acid [PMID 23179753, 25192806, 27188386]; zidovudine [PMID 20370541].
TNFSF13B is in a complex with AHR; RELB.